Pathway figure: IL-6 signaling pathway and the mechanism of action of tolicizumab
Paper: Diabetic Retinopathy: New Treatment Approaches Targeting Redox and Immune Mechanisms. Qi Tang, et al. Antioxidants (Basel). 2024 May;13(5). PMC11117924, F5
Possible Homo sapiens genes, matched automatically to the figure's text: IL6, IL6ST, LRPPRC, IL6R, JAK1, JAK2, JAK3, TYK2, PTPN11, STAT3, MAPK1, MAPK3, MAPK11, MAPK12, MAPK13, MAPK14, MAPK8, MAPK9, MAPK10, AKT1, AKT2, AKT3, SOAT1, STAT1, STAT2, STAT4, STAT6, STAT5A, STAT5B, PIK3CA, PIK3CB, PIK3CD, PIK3CG, PIK3R3, PIK3R4, PIK3R5, PIK3R6, PIK3R1, PIK3R2

Caption: The IL-6 signaling pathway and the mechanism of action of tolicizumab. Through a receptor composed of signal transduction subunit glycoprotein 130 (gp130) and the auxiliary transmembrane protein IL-6 receptor (IL-6R), IL-6 activates the JAK/STAT axis, while the MAPK cascade and the PI3K/Akt axis are activated by the domain SHP2. Tolicizumab antagonizes the subunit gp130. Akt: Ak strain transforming (also known as protein kinase B, PKB); IL-6: interleukin-6; IL-6R: IL-6 receptor; gp130: glycoprotein 130; JAK: Janus kinase; MAPK: mitogen-activated protein kinase; PI3K: phosphoinositide 3-kinases; SHP2: src homology phosphotvrosvlphosphatase 2; STAT: signal transducer and activator of transcription
